LYPD4: pathway-derived functional interactions
Reactome functional interaction network. Organism: Homo sapiens.

LYPD4 is acted on by [catalysis] GPLD1.